Caption: (A) Biosynthetic pathway of Pse in Campylobacter jejuni and Helicobacter pylori; (B) Structures of the PseB inhibitors CD36508, CD26389, and CD24868 with their respective IC50 values in μM ().
Paper: Opportunities and Challenges of Bacterial Glycosylation for the Development of Novel Antibacterial Strategies. Liubov Yakovlieva, et al. Front Microbiol. 2021;12:745702. PMC8498110, F2
Pathway figure: Opportunities and Challenges of Bacterial Glycosylation for the Development of Novel Antibacterial Strategies
